Kim2021 - Development of a Genome-Scale Metabolic Model and Phenome Analysis of the Probiotic Escherichia coli Strain Nissle 1917 (BioModels BIOMD0000001062): Tyrosine metabolism
Organism: Escherichia coli
3 reactions and 5 genes.
The model assigns no subsystems; reactions are grouped by the KEGG pathway of their KEGG reaction, so a group may be only a fragment of its pathway.

1. Succinate-semialdehyde dehydrogenase (NAD), EC 1.2.1.16, 1.2.1.24
   H2O + Nicotinamide adenine dinucleotide + Succinic semialdehyde → 2 H+ + Nicotinamide adenine dinucleotide - reduced + Succinate  (cytosol)
   Genes: sad

2. Succinate-semialdehyde dehydrogenase (NADP), EC 1.2.1.79, 1.2.1.16
   H2O + Nicotinamide adenine dinucleotide phosphate + Succinic semialdehyde → 2 H+ + Nicotinamide adenine dinucleotide phosphate - reduced + Succinate  (cytosol)
   Genes: sad or gabD

3. Tyrosine transaminase, EC 2.6.1.57, 2.6.1.5, 2.6.1.9, 2.6.1.1
   2-Oxoglutarate + L-Tyrosine ⇌ 3-(4-Hydroxyphenyl)pyruvate + L-Glutamate  (cytosol)
   Genes: tyrB or aspC or ilvE